# LiuR regulon

Organism: Novosphingobium aromaticivorans DSM 12444
Source: RegPrecise 3
Regulator type: Transcription factor
Regulation mode: repressor
Size: 9 genes in 5 operons
Method: comparative genomics reconstruction; positions are relative to the first gene's start codon

Regulated operons:
- paaG. Site: CTTTACGTAAAGGTCATG at -315 (score 5.1). Genes: paaG (Saro_3457): Enoyl-CoA hydratase/carnithine racemase.
- liuR-acdH. Sites: ATTGACGCTTACGTAAGG at -37 (score 5); GCTTACGTAAGGGGCAGG at -31 (score 4.5). Genes: liuR (Saro_2106): Predicted transcriptional regulator LiuR of leucine degradation pathway, MerR family; acdH (Saro_2105): Acyl-CoA dehydrogenase (EC 1.3.99.3).
- Saro_1064. Site: GTTGACGTAAACGGGAGC at -36 (score 5.2). Genes: Saro_1064: Acyl-CoA thioesterase II (EC 3.1.2.-).
- etfB-etfA. Sites: GTTGACGTTTACGTAAGC at -63 (score 5.9); GTTTACGTAAGCGCAAAT at -57 (score 5.4). Genes: etfB (Saro_3169): Electron transfer flavoprotein, beta subunit; etfA (Saro_3168): Electron transfer flavoprotein, alpha subunit.
- acdQ-acdP-Saro_1001. Sites: TTTTACGTTTACGTCAGC at -168 (score 5.3); GTTTACGTCAGCTTAGGG at -162 (score 4.3). Genes: acdQ (Saro_0999): Acyl-CoA dehydrogenases; acdP (Saro_1000): Acyl-CoA dehydrogenase family protein; Saro_1001: short-chain dehydrogenase/reductase SDR.

Biological process: Branched-chain amino acid degradation
Regulator family: MerR
Regulator locus tag: Saro_2106
Regulog: LiuR - Sphingomonadales
